# FGFR4+KLB
Organism: Homo sapiens

Ligands in cell-cell communication lists:
- FGF19 (Fibroblast growth factor 19): listed by CellPhoneDB v5; Signaling by Fibroblast growth factor; ligand-receptor; PMID 25772309
- FGF21 (Fibroblast growth factor 21): listed by CellPhoneDB v5; Signaling by Fibroblast growth factor; ligand-receptor; PMID 25772309